# Mazdutide (USAN/INN)
KEGG drug D12225

## Properties
Formula: C210H322N46O67
Exact mass: 4560.3203
Mol weight: 4563.07
Type: Peptide Modified peptide
Sequence: HXQGTFTSDY SKYLDEKKAK EFVEWLLEGG PSSG

## Efficacy
Antidiabetic, Antiobesity, Glucagon-like peptide 1 (GLP-1) receptor agonist, Glucagon receptor agonist

## Targets
GLP1R
GCGR

## Pathways of the targets
cAMP signaling pathway (hsa04024)
Neuroactive ligand-receptor interaction (hsa04080)
Insulin secretion (hsa04911)
Glucagon signaling pathway (hsa04922)

## Class
Antidiabetic agent
DG02044  Hypoglycemic agent
DG01493  GLP-1 receptor agonist
DG03355  Oxyntomodulin analog

## Classification
Drug groups > Antidiabetic agent > DG02044  Hypoglycemic agent > DG01493  GLP-1 receptor agonist
Drug groups > Antidiabetic agent > DG03355  Oxyntomodulin analog
Target-based classification of drugs > G Protein-coupled receptors > Secretin receptor family > Glucagon > GLP1R
Target-based classification of drugs > G Protein-coupled receptors > Secretin receptor family > Glucagon > GCGR

## Comment
Treatment of diabetes, NASH and obesity

## Cross-references
CAS: 2259884-03-0
PubChem: 497620638
